Dysfunction of miR‐802 in tumors
Dysfunction of miR‐802 in tumors. Tong Gao, et al. J Clin Lab Anal. 2021 Nov;35(11):e23989. PMC8605121, F1

Potential downstream regulatory mechanisms of miR‐802. MiR‐802 influences downstream targets as well as (A) the Wnt/β‐catenin pathway, (B) the PI3K/AKT signaling pathway, (C) Hedgehog (Hh) pathway, (D) the EMT signaling pathways, and (E) other mechanisms, thereby affecting proliferation, invasion, metastasis, and apoptosis of tumor cells. ↑, promotion; ↓, inhibition; BC, breast cancer; CC, cervical cancer; CRC, colorectal cancer; CRC, colorectal cancer; EMT, epithelial‐mesenchymal transition; EOC, epithelial ovarian cancer; ESCC, esophageal squamous cell carcinoma; HCC, hepatocellular carcinoma; LSCC, Laryngeal squamous cell carcinoma; MMP‐2, Matrix metalloproteinase 2; MMP‐9, Matrix metalloproteinase 9; OSCC, oral squamous cell carcinoma; PC, pancreatic cancer; PCa, prostate cancer; PI3K/ AKT, phosphatidylinositol‐3‐kinase/protein kinase B; TSCC, tongue squamous cell carcinoma; Wnt: Wingless/ Integrated

Candidate Homo sapiens genes, from OCR of the figure and alias matching: NKD1, MAP2K4, CTNNB1, MIR802, TCF7L2, CDH1, CDH2, NDUFA13, RAB23, RUNX3, PC, TCF4, ZEB1, FOXM1, RAN, ARPP19, YWHAZ, FLOT2, GC, ZNF521, SRSF9, BTF3, UBN2, MTOR, CYLD, PTEN, MYLIP, MMP21, HSPA6, RND3
Candidate Mus musculus genes, from OCR of the figure and alias matching: Nkd1, Map2k4, Ctnnb1, Tcf7l2, Cdh1, Cdh2, Rab23, Runx3, pc, Tcf4, Zeb1, Foxm1, Ran, Arpp19, Ywhaz, Flot2, Gc, Srsf9, Btf3, Ubn2, Mtor, Cyld, Pten, Mylip, Mmp21, Rnd3
